A KEGG ortholog group

This ortholog is Rudiviridae glycosyltransferase.
KEGG ortholog K27996
